Viral modulation of programmed necrosis
Viral modulation of programmed necrosis. William J. Kaiser, et al. Curr Opin Virol. ;3(3):10.1016/j.coviro.2013.05.019. PMC3821070, F1

Diagram representing evolutionary time (large arrow) together with host death pathways targeted by known virus-encoded cell death suppressors. Intrinsic apoptosis is a primordial property of multicellular organisms to eliminate excess cells during development that contributes to host defense. Herpesviruses, poxviruses and adenoviruses encode mitochondrial cell death suppressors that limit the impact of pro-apoptotic BCL2 family member signaling in host defense [–,]. Extrinsic apoptosis represents an adaptation to avoid virus-encoded inhibitors of mitochondrial apoptosis, by employing Casp8 as a self-activating protease that can directly target executioner caspases, Casp3 and Casp7. Herpesviruses, poxviruses and adenoviruses acquired suppressors of Casp8 that limit the contribution of extrinsic apoptosis to elimination of virus-infected cells. Programmed necrosis represents an adaptation to take advantage of Casp8 inhibition, by opening a trap door via any of three signaling platforms, RIP1-RIP3, DAIRIP3 and TRIF-RIP3. Some viruses, such as vaccinia, remain susceptible to programmed necrosis; whereas, other viruses, such as murine CMV, encode suppressors that limit the impact of this pathway.

Candidate Homo sapiens genes, from OCR of the figure and alias matching: CASP4, CASP6, CASP7, CASP5, CASP10, CASP1, CASP3, CASP12, CASP9, CASP8, RIPK3, CASP14, TRRAP, CASP2
